Pentose phosphate pathway in Clostridium perfringens (strain SM101 / Type A)

Class: Carbohydrate degradation

Sub-pathway: D-glyceraldehyde 3-phosphate and beta-D-fructose 6-phosphate from D-ribose 5-phosphate and D-xylulose 5-phosphate (non-oxidative stage)
Step 2 of 3: Transaldolase, gene tal (CPR_0683), UniProt Q0SV41, EC 2.2.1.2
  D-sedoheptulose 7-phosphate + D-glyceraldehyde 3-phosphate = D-erythrose 4-phosphate + beta-D-fructose 6-phosphate [RHEA:17053]
  Location: Cytoplasm
  Evidence for the pathway: by sequence model
